Reduced, PPARalpha
Key event 1422, AOP-Wiki

Level of organisation: Molecular
Upstream events: Activated, LXR
Downstream events: Reduced, HSD17B4 activity

Part of:
- NFE2/Nrf2 repression to steatosis (AOP 232, as key event)